Reaction class: C1x-C8x:*-*:C1y+C8y-C8y+C8y; C1y-C8y:*-*:C1x+C1z+C5x-C8x+C8y+C8x; C1z-C8y:O1a-*:C1y+C5x+C5x-C8y+C8y+C8y; C5x-C8x:O5x-*:C1y+C2y-C8y+C8y; C5x-C8y:*-*:C1z+C2y+O5x-C8y+C8y+O1a; C5x-C8y:*-*:C1z+C8y+O5x-C8y+C8y+O1a
KEGG reaction class RC02460 (atom-type changes at the reaction centre, the different atoms and the matched atoms)

[Substrate-product pairs]
4-Keto-anhydrotetracycline / 6-Methylpretetramide

[Reactions]
6-Methylpretetramide + 2 NADPH + 2 H+ + 2 Oxygen <=> 4-Keto-anhydrotetracycline + 2 NADP+ + 2 H2O (R09190)

[Pathways]
Tetracycline biosynthesis (rn00253)
Biosynthesis of type II polyketide products (rn01057)
Metabolic pathways (rn01100)

[Orthologs]
6-methylpretetramide 4-monooxygenase / 4-hydroxy-6-methylpretetramide 12a-monooxygenase [EC:1.14.13.232 1.14.13.233] (K14252)
